Organism: Bacillus subtilis 168
Source: DBTBS 4.1

Genes
Genes Synonyms Direction Genome position Function COG ID
ilvA
- 2292769..2294037 COG1171E
ypmP
- 2292432..2292683

 

Operon evidence: Northern blotting (1.6 kb transcript)
Reference: Mader U, et al. (2004)
Comments: An internal promoter in front of ypmP leads to a 0.25 kb transcript.

Promoters

Binding factor Regulation Location Absolute position Binding seq.(cis-element) Experimental evidence
CodY Negative ND ND ND Molle V, et al. (2003): AR
Mader U, et al. (2004): NB

Terminator

Terminator sequence Absolute position Position from stop codon Free energy [kcal/mol] Downstream of
TTTTACCTGCATGCCCTCCTTTGTAATCGTTAATGGGGAGGCATGCAGGATTTTTTTTGCTCAGT
     >>>>>>>>>>>>>>>>>>>>>   <<<<<<<<<<<<<<<<<<<<
2292374..2292417
15..58
-30.8
ypmP

Regulated operon: ilvA-ypmP
